Folic Acid (part 20 of 43)
Mus musculus, Comparative Toxicogenomics Database, MeSH D005492

- [Methionine deficiency co-treated with Choline deficiency co-treated with Folic Acid deficiency] results in decreased expression of KIF1C mRNA (PMID 20938992)
- [Methionine deficiency co-treated with Choline deficiency co-treated with Folic Acid deficiency] results in increased expression of KIF20A mRNA (PMID 20938992)
- [1,2-Dimethylhydrazine co-treated with Folic Acid] results in decreased expression of KIF21A mRNA (PMID 22206623)
- [1,2-Dimethylhydrazine co-treated with Folic Acid] results in decreased expression of KIF22 mRNA (PMID 22206623)
- [Methionine deficiency co-treated with Choline deficiency co-treated with Folic Acid deficiency] results in decreased methylation of and results in increased expression of KIF22 (PMID 20938992)
- [Methionine deficiency co-treated with Choline deficiency co-treated with Folic Acid deficiency] results in decreased methylation of KIF22 gene (PMID 20938992)
- [Methionine deficiency co-treated with Choline deficiency co-treated with Folic Acid deficiency] results in increased expression of KIF22 mRNA (PMID 20938992)
- [Methionine deficiency co-treated with Choline deficiency co-treated with Folic Acid deficiency] results in increased methylation of KIF26A gene (PMID 20938992)
- [Methionine deficiency co-treated with Choline deficiency co-treated with Folic Acid deficiency] results in increased expression of KIF4 mRNA (PMID 20938992)
- [1,2-Dimethylhydrazine co-treated with Folic Acid] results in increased expression of KIF5A mRNA (PMID 22206623)
- [Methionine deficiency co-treated with Choline deficiency co-treated with Folic Acid deficiency] results in increased expression of KIF5A mRNA (PMID 20938992)
- Folic Acid inhibits the reaction [1,2-Dimethylhydrazine results in decreased expression of KIF5C mRNA] (PMID 22206623)
- [Methionine deficiency co-treated with Choline deficiency co-treated with Folic Acid deficiency] results in increased expression of KIF5C mRNA (PMID 20938992)
- [Methionine deficiency co-treated with Choline deficiency co-treated with Folic Acid deficiency] results in increased expression of KIF9 mRNA (PMID 20938992)
- [1,2-Dimethylhydrazine co-treated with Folic Acid] results in increased expression of KIFAP3 mRNA (PMID 22206623)
- [1,2-Dimethylhydrazine co-treated with Folic Acid] results in decreased expression of KIFBP mRNA (PMID 22206623)
- [Methionine deficiency co-treated with Choline deficiency co-treated with Folic Acid deficiency] results in increased expression of KIFC1 mRNA (PMID 20938992)
- [1,2-Dimethylhydrazine co-treated with Folic Acid] results in decreased expression of KIN mRNA (PMID 22206623)
- [1,2-Dimethylhydrazine co-treated with Folic Acid] results in decreased expression of KIRREL1 mRNA (PMID 22206623)
- [Methionine deficiency co-treated with Choline deficiency co-treated with Folic Acid deficiency] results in increased methylation of KITL gene (PMID 20938992)
- [1,2-Dimethylhydrazine co-treated with Folic Acid] results in decreased expression of KIZ mRNA (PMID 22206623)
- icariin inhibits the reaction [Folic Acid results in decreased expression of KL mRNA] (PMID 38272249)
- [Methionine deficiency co-treated with Choline deficiency co-treated with Folic Acid deficiency] results in decreased expression of KLB mRNA (PMID 20938992)
- Folic Acid inhibits the reaction [1,2-Dimethylhydrazine results in increased expression of KLC1 mRNA] (PMID 22206623)
- [Methionine deficiency co-treated with Choline deficiency co-treated with Folic Acid deficiency] results in increased methylation of KLC1 gene (PMID 20938992)
- Folic Acid inhibits the reaction [1,2-Dimethylhydrazine results in decreased expression of KLC2 mRNA] (PMID 22206623)
- [Methionine deficiency co-treated with Choline deficiency co-treated with Folic Acid deficiency] results in increased expression of KLC3 mRNA (PMID 20938992)
- [1,2-Dimethylhydrazine co-treated with Folic Acid] results in decreased expression of KLC4 mRNA (PMID 22206623)
- [1,2-Dimethylhydrazine co-treated with Folic Acid] results in decreased expression of KLF10 mRNA (PMID 22206623)
- [Methionine deficiency co-treated with Choline deficiency co-treated with Folic Acid deficiency] results in increased methylation of KLF11 gene (PMID 20938992)
- Folic Acid inhibits the reaction [1,2-Dimethylhydrazine results in increased expression of KLF13 mRNA] (PMID 22206623)
- [Methionine deficiency co-treated with Choline deficiency co-treated with Folic Acid deficiency] results in increased methylation of KLF13 gene (PMID 20938992)
- [Methionine deficiency co-treated with Choline deficiency co-treated with Folic Acid deficiency] results in decreased methylation of KLF15 gene (PMID 20938992)
- [1,2-Dimethylhydrazine co-treated with Folic Acid] results in decreased expression of KLF16 mRNA (PMID 22206623)
- [1,2-Dimethylhydrazine co-treated with Folic Acid] results in decreased expression of KLF17 mRNA (PMID 22206623)
- [1,2-Dimethylhydrazine co-treated with Folic Acid] results in increased expression of KLF2 mRNA (PMID 22206623)
- [1,2-Dimethylhydrazine co-treated with Folic Acid] results in decreased expression of KLF4 mRNA (PMID 22206623)
- [Methionine deficiency co-treated with Choline deficiency co-treated with Folic Acid deficiency] results in decreased methylation of and results in increased expression of KLF4 (PMID 20938992)
- [Methionine deficiency co-treated with Choline deficiency co-treated with Folic Acid deficiency] results in decreased methylation of KLF4 gene (PMID 20938992)
- [Methionine deficiency co-treated with Choline deficiency co-treated with Folic Acid deficiency] results in increased expression of KLF4 mRNA (PMID 20938992)
- [1,2-Dimethylhydrazine co-treated with Folic Acid] results in decreased expression of KLF5 mRNA (PMID 22206623)
- [Methionine deficiency co-treated with Choline deficiency co-treated with Folic Acid deficiency] results in increased expression of KLF5 mRNA (PMID 20938992)
- [Methionine deficiency co-treated with Choline deficiency co-treated with Folic Acid deficiency] results in increased expression of KLF6 mRNA (PMID 20938992)
- Folic Acid inhibits the reaction [sodium arsenite results in decreased expression of KLF9 protein] (PMID 39720976)
- [Methionine deficiency co-treated with Choline deficiency co-treated with Folic Acid deficiency] results in decreased expression of KLF9 mRNA (PMID 20938992)
- [Methionine deficiency co-treated with Choline deficiency co-treated with Folic Acid deficiency] results in increased expression of KLHDC1 mRNA (PMID 20938992)
- [1,2-Dimethylhydrazine co-treated with Folic Acid] results in increased expression of KLHDC10 mRNA (PMID 22206623)
- Folic Acid inhibits the reaction [1,2-Dimethylhydrazine results in increased expression of KLHDC2 mRNA] (PMID 22206623)
- [1,2-Dimethylhydrazine co-treated with Folic Acid] results in decreased expression of KLHDC3 mRNA (PMID 22206623)
- [Methionine deficiency co-treated with Choline deficiency co-treated with Folic Acid deficiency] results in increased methylation of KLHDC3 gene (PMID 20938992)
- [Methionine deficiency co-treated with Choline deficiency co-treated with Folic Acid deficiency] results in decreased expression of KLHDC7A mRNA (PMID 20938992)
- icariin inhibits the reaction [Folic Acid results in increased expression of KLHL11 protein] (PMID 38272249)
- [1,2-Dimethylhydrazine co-treated with Folic Acid] results in increased expression of KLHL12 mRNA (PMID 22206623)
- [Methionine deficiency co-treated with Choline deficiency co-treated with Folic Acid deficiency] results in decreased methylation of KLHL12 gene (PMID 20938992)
- Folic Acid inhibits the reaction [1,2-Dimethylhydrazine results in decreased expression of KLHL13 mRNA] (PMID 22206623)
- [1,2-Dimethylhydrazine co-treated with Folic Acid] results in decreased expression of KLHL17 mRNA (PMID 22206623)
- [1,2-Dimethylhydrazine co-treated with Folic Acid] results in increased expression of KLHL18 mRNA (PMID 22206623)
- [1,2-Dimethylhydrazine co-treated with Folic Acid] results in decreased expression of KLHL21 mRNA (PMID 22206623)
- [Methionine deficiency co-treated with Choline deficiency co-treated with Folic Acid deficiency] results in decreased methylation of KLHL26 gene (PMID 20938992)
- [1,2-Dimethylhydrazine co-treated with Folic Acid] results in decreased expression of KLHL5 mRNA (PMID 22206623)
- [1,2-Dimethylhydrazine co-treated with Folic Acid] results in increased expression of KLHL9 mRNA (PMID 22206623)
- [1,2-Dimethylhydrazine co-treated with Folic Acid] results in decreased expression of KLK1 mRNA (PMID 22206623)
- [Methionine deficiency co-treated with Choline deficiency co-treated with Folic Acid deficiency] results in increased expression of KLK1B27 mRNA (PMID 20938992)
- [1,2-Dimethylhydrazine co-treated with Folic Acid] results in decreased expression of KLK1B4 mRNA (PMID 22206623)
- [Choline deficiency co-treated with Folic Acid deficiency co-treated with Methionine deficiency] results in decreased expression of KLK1B4 mRNA (PMID 29127188)
- [1,2-Dimethylhydrazine co-treated with Folic Acid] results in decreased expression of KLK1B8 mRNA (PMID 22206623)
- [Methionine deficiency co-treated with Choline deficiency co-treated with Folic Acid deficiency] results in increased expression of KLRA17 mRNA (PMID 20938992)
- [Methionine deficiency co-treated with Choline deficiency co-treated with Folic Acid deficiency] results in increased expression of KLRA9 mRNA (PMID 20938992)
- [Methionine deficiency co-treated with Choline deficiency co-treated with Folic Acid deficiency] results in increased expression of KLRD1 mRNA (PMID 20938992)
- [1,2-Dimethylhydrazine co-treated with Folic Acid] results in increased expression of KMT2B mRNA (PMID 22206623)
- [Methionine deficiency co-treated with Choline deficiency co-treated with Folic Acid deficiency] results in increased methylation of KMT2B gene (PMID 20938992)
- [1,2-Dimethylhydrazine co-treated with Folic Acid] results in increased expression of KMT2C mRNA (PMID 22206623)
- [Methionine deficiency co-treated with Choline deficiency co-treated with Folic Acid deficiency] results in increased methylation of KMT2C gene (PMID 20938992)
- [1,2-Dimethylhydrazine co-treated with Folic Acid] results in decreased expression of KMT5A mRNA (PMID 22206623)
- [Methionine deficiency co-treated with Choline deficiency co-treated with Folic Acid deficiency] results in decreased methylation of KMT5A gene (PMID 20938992)
- [1,2-Dimethylhydrazine co-treated with Folic Acid] results in increased expression of KMT5C mRNA (PMID 22206623)
- [Methionine deficiency co-treated with Choline deficiency co-treated with Folic Acid deficiency] results in decreased methylation of KNCN gene (PMID 20938992)
- [Methionine deficiency co-treated with Choline deficiency co-treated with Folic Acid deficiency] results in decreased methylation of KNL1 gene (PMID 20938992)
- [1,2-Dimethylhydrazine co-treated with Folic Acid] results in decreased expression of KPNA1 mRNA (PMID 22206623)
- Folic Acid inhibits the reaction [1,2-Dimethylhydrazine results in increased expression of KPNA2 mRNA] (PMID 22206623)
- [Methionine deficiency co-treated with Choline deficiency co-treated with Folic Acid deficiency] results in decreased methylation of KPNA4 gene (PMID 20938992)
- [1,2-Dimethylhydrazine co-treated with Folic Acid] results in increased expression of KPNA6 mRNA (PMID 22206623)
- [Methionine deficiency co-treated with Choline deficiency co-treated with Folic Acid deficiency] results in decreased methylation of KPNB1 gene (PMID 20938992)
- [1,2-Dimethylhydrazine co-treated with Folic Acid] results in decreased expression of KRAS mRNA (PMID 22206623)
- [1,2-Dimethylhydrazine co-treated with Folic Acid] results in decreased expression of KRCC1 mRNA (PMID 22206623)
- [1,2-Dimethylhydrazine co-treated with Folic Acid] results in increased expression of KRI1 mRNA (PMID 22206623)
- [Methionine deficiency co-treated with Choline deficiency co-treated with Folic Acid deficiency] results in increased methylation of KRI1 gene (PMID 20938992)
- [1,2-Dimethylhydrazine co-treated with Folic Acid] results in decreased expression of KRR1 mRNA (PMID 22206623)
- Folic Acid inhibits the reaction [1,2-Dimethylhydrazine results in increased expression of KRT17 mRNA] (PMID 22206623)
- [1,2-Dimethylhydrazine co-treated with Folic Acid] results in decreased expression of KRT18 mRNA (PMID 22206623)
- [1,2-Dimethylhydrazine co-treated with Folic Acid] results in decreased expression of KRT19 mRNA (PMID 22206623)
- [Methionine deficiency co-treated with Choline deficiency co-treated with Folic Acid deficiency] results in decreased methylation of and results in increased expression of KRT19 (PMID 20938992)
- [Methionine deficiency co-treated with Choline deficiency co-treated with Folic Acid deficiency] results in decreased methylation of KRT19 gene (PMID 20938992)
- [Methionine deficiency co-treated with Choline deficiency co-treated with Folic Acid deficiency] results in increased expression of KRT19 mRNA (PMID 20938992)
- [Methionine deficiency co-treated with Choline deficiency co-treated with Folic Acid deficiency] results in increased expression of KRT23 mRNA (PMID 20938992)
- [Methionine deficiency co-treated with Choline deficiency co-treated with Folic Acid deficiency] results in increased expression of KRT25 mRNA (PMID 20938992)
- [Methionine deficiency co-treated with Choline deficiency co-treated with Folic Acid deficiency] results in increased expression of KRT28 mRNA (PMID 20938992)
- [Methionine co-treated with Choline co-treated with Folic Acid co-treated with Betaine co-treated with Vitamin B 12 co-treated with Zinc co-treated with Phenobarbital] results in increased expression of KRT4 mRNA (PMID 33549593)
- [Methionine deficiency co-treated with Choline deficiency co-treated with Folic Acid deficiency] results in increased expression of KRT5 mRNA (PMID 20938992)
- Folic Acid inhibits the reaction [1,2-Dimethylhydrazine results in increased expression of KRT7 mRNA] (PMID 22206623)
- [1,2-Dimethylhydrazine co-treated with Folic Acid] results in decreased expression of KRT8 mRNA (PMID 22206623)
- [Methionine deficiency co-treated with Choline deficiency co-treated with Folic Acid deficiency] results in increased expression of KRT8 mRNA (PMID 20938992)
- Folic Acid inhibits the reaction [1,2-Dimethylhydrazine results in decreased expression of KRTAP5-4 mRNA] (PMID 22206623)
- [1,2-Dimethylhydrazine co-treated with Folic Acid] results in decreased expression of KRTCAP2 mRNA (PMID 22206623)
- [Methionine deficiency co-treated with Choline deficiency co-treated with Folic Acid deficiency] results in decreased methylation of KRTCAP2 gene (PMID 20938992)
- [1,2-Dimethylhydrazine co-treated with Folic Acid] results in decreased expression of KRTCAP3 mRNA (PMID 22206623)
- [1,2-Dimethylhydrazine co-treated with Folic Acid] results in increased expression of KSR2 mRNA (PMID 22206623)
- Folic Acid inhibits the reaction [1,2-Dimethylhydrazine results in increased expression of KTI12 mRNA] (PMID 22206623)
- [1,2-Dimethylhydrazine co-treated with Folic Acid] results in decreased expression of KTN1 mRNA (PMID 22206623)
- [1,2-Dimethylhydrazine co-treated with Folic Acid] results in decreased expression of KYAT3 mRNA (PMID 22206623)
- [Methionine deficiency co-treated with Choline deficiency co-treated with Folic Acid deficiency] results in decreased expression of L1CAM mRNA (PMID 20938992)
- [Methionine deficiency co-treated with Choline deficiency co-treated with Folic Acid deficiency] results in decreased expression of L3MBTL2 mRNA (PMID 20938992)
- [Methionine deficiency co-treated with Choline deficiency co-treated with Folic Acid deficiency] results in decreased methylation of L3MBTL2 gene (PMID 20938992)
- [Methionine deficiency co-treated with Choline deficiency co-treated with Folic Acid deficiency] results in decreased expression of LACTB mRNA (PMID 20938992)
- [Methionine deficiency co-treated with Choline deficiency co-treated with Folic Acid deficiency] results in decreased methylation of LACTB gene (PMID 20938992)
- [Methionine deficiency co-treated with Choline deficiency co-treated with Folic Acid deficiency] results in increased methylation of LAD1 gene (PMID 20938992)
- [1,2-Dimethylhydrazine co-treated with Folic Acid] results in decreased expression of LAGE3 mRNA (PMID 22206623)
- [Methionine deficiency co-treated with Choline deficiency co-treated with Folic Acid deficiency] results in increased expression of LAIR1 mRNA (PMID 20938992)
- [Methionine deficiency co-treated with Choline deficiency co-treated with Folic Acid deficiency] results in increased expression of LAMA2 mRNA (PMID 20938992)
- Folic Acid inhibits the reaction [1,2-Dimethylhydrazine results in increased expression of LAMA3 mRNA] (PMID 22206623)
- [1,2-Dimethylhydrazine co-treated with Folic Acid] results in increased expression of LAMA5 mRNA (PMID 22206623)
- [Methionine deficiency co-treated with Choline deficiency co-treated with Folic Acid deficiency] results in increased expression of LAMA5 mRNA (PMID 20938992)
- [Methionine deficiency co-treated with Choline deficiency co-treated with Folic Acid deficiency] results in decreased methylation of LAMB1 gene (PMID 20938992)
- [Methionine deficiency co-treated with Choline deficiency co-treated with Folic Acid deficiency] results in increased expression of LAMB3 mRNA (PMID 20938992)
- [Methionine deficiency co-treated with Choline deficiency co-treated with Folic Acid deficiency] results in increased expression of LAMC2 mRNA (PMID 20938992)
- Folic Acid inhibits the reaction [1,2-Dimethylhydrazine results in decreased expression of LAMP1 mRNA] (PMID 22206623)
- [1,2-Dimethylhydrazine co-treated with Folic Acid] results in decreased expression of LAMP2 mRNA (PMID 22206623)
- [1,2-Dimethylhydrazine co-treated with Folic Acid] results in decreased expression of LAMTOR2 mRNA (PMID 22206623)
- [1,2-Dimethylhydrazine co-treated with Folic Acid] results in decreased expression of LAMTOR3 mRNA (PMID 22206623)
- [1,2-Dimethylhydrazine co-treated with Folic Acid] results in decreased expression of LAMTOR4 mRNA (PMID 22206623)
- [1,2-Dimethylhydrazine co-treated with Folic Acid] results in decreased expression of LAMTOR5 mRNA (PMID 22206623)
- [1,2-Dimethylhydrazine co-treated with Folic Acid] results in increased expression of LANCL1 mRNA (PMID 22206623)
- [Methionine deficiency co-treated with Choline deficiency co-treated with Folic Acid deficiency] results in decreased methylation of LANCL3 gene (PMID 20938992)
- [1,2-Dimethylhydrazine co-treated with Folic Acid] results in decreased expression of LAP3 mRNA (PMID 22206623)
- [1,2-Dimethylhydrazine co-treated with Folic Acid] results in decreased expression of LAPTM4A mRNA (PMID 22206623)
- [1,2-Dimethylhydrazine co-treated with Folic Acid] results in decreased expression of LAPTM4B mRNA (PMID 22206623)
- [1,2-Dimethylhydrazine co-treated with Folic Acid] results in decreased expression of LARGE2 mRNA (PMID 22206623)
- [1,2-Dimethylhydrazine co-treated with Folic Acid] results in decreased expression of LARP1B mRNA (PMID 22206623)
- [1,2-Dimethylhydrazine co-treated with Folic Acid] results in increased expression of LARP4B mRNA (PMID 22206623)
- [Methionine deficiency co-treated with Choline deficiency co-treated with Folic Acid deficiency] results in decreased methylation of LARP4B gene (PMID 20938992)
- Folic Acid inhibits the reaction [1,2-Dimethylhydrazine results in increased expression of LARP7 mRNA] (PMID 22206623)
- [1,2-Dimethylhydrazine co-treated with Folic Acid] results in decreased expression of LASP1 mRNA (PMID 22206623)
- [Methionine deficiency co-treated with Choline deficiency co-treated with Folic Acid deficiency] results in increased expression of LAT2 mRNA (PMID 20938992)
- [Methionine deficiency co-treated with Choline deficiency co-treated with Folic Acid deficiency] results in increased methylation of LATS2 gene (PMID 20938992)
- [Methionine deficiency co-treated with Choline deficiency co-treated with Folic Acid deficiency] results in increased expression of LBH mRNA (PMID 20938992)
- [1,2-Dimethylhydrazine co-treated with Folic Acid] results in decreased expression of LBR mRNA (PMID 22206623)
- [Methionine deficiency co-treated with Choline deficiency co-treated with Folic Acid deficiency] results in decreased methylation of LBX1 gene (PMID 20938992)
- [1,2-Dimethylhydrazine co-treated with Folic Acid] results in increased expression of LBX2 mRNA (PMID 22206623)
- Folic Acid inhibits the reaction [1,2-Dimethylhydrazine results in decreased expression of LCE1B mRNA] (PMID 22206623)
- Folic Acid inhibits the reaction [1,2-Dimethylhydrazine results in increased expression of LCMT1 mRNA] (PMID 22206623)
- Folic Acid inhibits the reaction [Doxorubicin results in increased expression of LCN2 mRNA] (PMID 28608983)
- Gefitinib promotes the reaction [Folic Acid results in increased expression of LCN2 protein] (PMID 23255615)
- icariin inhibits the reaction [Folic Acid results in increased expression of LCN2 mRNA] (PMID 38272249)
- [1,2-Dimethylhydrazine co-treated with Folic Acid] results in decreased expression of LDAF1 mRNA (PMID 22206623)
- [Methionine deficiency co-treated with Choline deficiency co-treated with Folic Acid deficiency] results in increased expression of LDAF1 mRNA (PMID 20938992)
- [1,2-Dimethylhydrazine co-treated with Folic Acid] results in decreased expression of LDAH mRNA (PMID 22206623)
- [Methionine deficiency co-treated with Choline deficiency co-treated with Folic Acid deficiency] results in increased expression of LDHB mRNA (PMID 20938992)
- [1,2-Dimethylhydrazine co-treated with Folic Acid] results in decreased expression of LDLR mRNA (PMID 22206623)
- [Methionine deficiency co-treated with Choline deficiency co-treated with Folic Acid deficiency] results in decreased expression of LDLR mRNA (PMID 20938992)
- [Methionine deficiency co-treated with Choline deficiency co-treated with Folic Acid deficiency] results in increased expression of LECT2 mRNA (PMID 20938992)
- [Methionine deficiency co-treated with Choline deficiency co-treated with Folic Acid deficiency] results in decreased methylation of LEF1 gene (PMID 20938992)
- Folic Acid inhibits the reaction [1,2-Dimethylhydrazine results in increased expression of LENG1 mRNA] (PMID 22206623)
- [Choline deficiency co-treated with Folic Acid deficiency co-treated with Methionine deficiency] results in increased expression of LEPR mRNA (PMID 29127188)
- [Methionine co-treated with Choline co-treated with Folic Acid co-treated with Betaine co-treated with Vitamin B 12 co-treated with Zinc] results in decreased expression of LEPR mRNA (PMID 33549593)
- [Methionine deficiency co-treated with Choline deficiency co-treated with Folic Acid deficiency] results in increased expression of LEPR mRNA (PMID 20938992)
- [Methionine deficiency co-treated with Choline deficiency co-treated with Folic Acid deficiency] results in decreased methylation of LGALS1 gene (PMID 20938992)
- [Methionine deficiency co-treated with Choline deficiency co-treated with Folic Acid deficiency] results in increased expression of LGALS3 mRNA (PMID 20938992)
- [1,2-Dimethylhydrazine co-treated with Folic Acid] results in decreased expression of LGALS3BP mRNA (PMID 22206623)
- Folic Acid inhibits the reaction [1,2-Dimethylhydrazine results in increased expression of LGALS9 mRNA] (PMID 22206623)
- [1,2-Dimethylhydrazine co-treated with Folic Acid] results in decreased expression of LGALSL mRNA (PMID 22206623)
- [Methionine deficiency co-treated with Choline deficiency co-treated with Folic Acid deficiency] results in increased expression of LGI2 mRNA (PMID 20938992)
- [Methionine deficiency co-treated with Choline deficiency co-treated with Folic Acid deficiency] results in increased expression of LGMN mRNA (PMID 20938992)
- [Methionine deficiency co-treated with Choline deficiency co-treated with Folic Acid deficiency] results in decreased expression of LGR4 mRNA (PMID 20938992)
- [Methionine deficiency co-treated with Choline deficiency co-treated with Folic Acid deficiency] results in decreased methylation of LGR5 gene (PMID 20938992)
- Folic Acid inhibits the reaction [1,2-Dimethylhydrazine results in decreased expression of LHFPL4 mRNA] (PMID 22206623)
- [Methionine deficiency co-treated with Choline deficiency co-treated with Folic Acid deficiency] results in increased methylation of LHFPL4 gene (PMID 20938992)
- [Methionine deficiency co-treated with Choline deficiency co-treated with Folic Acid deficiency] results in increased expression of LHFPL6 mRNA (PMID 20938992)
- [1,2-Dimethylhydrazine co-treated with Folic Acid] results in decreased expression of LHPP mRNA (PMID 22206623)
- [Methionine deficiency co-treated with Choline deficiency co-treated with Folic Acid deficiency] results in decreased methylation of LHX3 gene (PMID 20938992)
- [Methionine deficiency co-treated with Choline deficiency co-treated with Folic Acid deficiency] results in decreased expression of LHX6 mRNA (PMID 20938992)
- [Methionine deficiency co-treated with Choline deficiency co-treated with Folic Acid deficiency] results in increased methylation of and results in decreased expression of LHX6 (PMID 20938992)
- [Methionine deficiency co-treated with Choline deficiency co-treated with Folic Acid deficiency] results in increased methylation of LHX6 gene (PMID 20938992)
- [Methionine deficiency co-treated with Choline deficiency co-treated with Folic Acid deficiency] results in decreased methylation of LHX8 gene (PMID 20938992)
- [Methionine deficiency co-treated with Choline deficiency co-treated with Folic Acid deficiency] results in increased methylation of LHX9 gene (PMID 20938992)
- [Methionine deficiency co-treated with Choline deficiency co-treated with Folic Acid deficiency] results in decreased methylation of LIFR gene (PMID 20938992)
- [1,2-Dimethylhydrazine co-treated with Folic Acid] results in decreased expression of LIG1 mRNA (PMID 22206623)
- [Methionine deficiency co-treated with Choline deficiency co-treated with Folic Acid deficiency] results in increased expression of LIG1 mRNA (PMID 22872676)
- [Methionine deficiency co-treated with Choline deficiency co-treated with Folic Acid deficiency] results in increased expression of LILRB3 mRNA (PMID 20938992)
- [Methionine deficiency co-treated with Choline deficiency co-treated with Folic Acid deficiency] results in increased expression of LILRB4 mRNA (PMID 20938992)
- [1,2-Dimethylhydrazine co-treated with Folic Acid] results in decreased expression of LIMD1 mRNA (PMID 22206623)
- [Methionine deficiency co-treated with Choline deficiency co-treated with Folic Acid deficiency] results in decreased methylation of LIMD2 gene (PMID 20938992)
- Folic Acid inhibits the reaction [1,2-Dimethylhydrazine results in increased expression of LIMK1 mRNA] (PMID 22206623)
- Folic Acid inhibits the reaction [1,2-Dimethylhydrazine results in decreased expression of LIMS1 mRNA] (PMID 22206623)
- [1,2-Dimethylhydrazine co-treated with Folic Acid] results in increased expression of LIMS2 mRNA (PMID 22206623)
- [1,2-Dimethylhydrazine co-treated with Folic Acid] results in decreased expression of LIN37 mRNA (PMID 22206623)
- [1,2-Dimethylhydrazine co-treated with Folic Acid] results in decreased expression of LIN9 mRNA (PMID 22206623)
- [Methionine deficiency co-treated with Choline deficiency co-treated with Folic Acid deficiency] results in increased methylation of LINGO1 gene (PMID 20938992)
- [1,2-Dimethylhydrazine co-treated with Folic Acid] results in decreased expression of LINS1 mRNA (PMID 22206623)
- Folic Acid inhibits the reaction [1,2-Dimethylhydrazine results in decreased expression of LIPF mRNA] (PMID 22206623)
- [Methionine deficiency co-treated with Choline deficiency co-treated with Folic Acid deficiency] results in increased expression of LIPH mRNA (PMID 20938992)
- [1,2-Dimethylhydrazine co-treated with Folic Acid] results in decreased expression of LITAF mRNA (PMID 22206623)
- [1,2-Dimethylhydrazine co-treated with Folic Acid] results in increased expression of LKAAEAR1 mRNA (PMID 22206623)
- [1,2-Dimethylhydrazine co-treated with Folic Acid] results in decreased expression of LLGL2 mRNA (PMID 22206623)
- [Methionine deficiency co-treated with Choline deficiency co-treated with Folic Acid deficiency] results in decreased methylation of LLGL2 gene (PMID 20938992)
- Folic Acid inhibits the reaction [1,2-Dimethylhydrazine results in increased expression of LLPH mRNA] (PMID 22206623)
- [1,2-Dimethylhydrazine co-treated with Folic Acid] results in decreased expression of LMAN1 mRNA (PMID 22206623)
- [Methionine deficiency co-treated with Choline deficiency co-treated with Folic Acid deficiency] results in increased methylation of LMAN1 gene (PMID 20938992)
- [1,2-Dimethylhydrazine co-treated with Folic Acid] results in decreased expression of LMAN2 mRNA (PMID 22206623)
- [1,2-Dimethylhydrazine co-treated with Folic Acid] results in increased expression of LMBR1L mRNA (PMID 22206623)
- Folic Acid inhibits the reaction [1,2-Dimethylhydrazine results in increased expression of LMF2 mRNA] (PMID 22206623)
- Folic Acid inhibits the reaction [1,2-Dimethylhydrazine results in increased expression of LMNA mRNA] (PMID 22206623)
- [Methionine deficiency co-treated with Choline deficiency co-treated with Folic Acid deficiency] results in increased methylation of LMO1 gene (PMID 20938992)
- [1,2-Dimethylhydrazine co-treated with Folic Acid] results in decreased expression of LMO4 mRNA (PMID 22206623)
- [1,2-Dimethylhydrazine co-treated with Folic Acid] results in decreased expression of LMO7 mRNA (PMID 22206623)
- [Methionine deficiency co-treated with Choline deficiency co-treated with Folic Acid deficiency] results in decreased methylation of LMO7 gene (PMID 20938992)
